# Epidermis-type lipoxygenase 3 (gene ALOXE3, UniProt Q9BYJ1, HMDBP08678, locus 17p13.1); also called e-LOX-3

Organism: Homo sapiens
EC: 4.2.1.152, 5.4.4.7
General function: Involved in metal ion binding
Specific function: Introduces molecular oxygen into polyunsaturated fatty acids. Exact substrate is not known
Domains: PLAT (PF01477), Lipoxygenase (PF00305)

## Associated metabolites
Fe2+; Eicosatetraenoic acid

## Gene Ontology
Function: iron ion binding; oxidoreductase activity, acting on single donors with incorporation of molecular oxygen; oxidoreductase activity; oxidoreductase activity, acting on single donors with incorporation of molecular oxygen, incorporation of two atoms of oxygen; lipoxygenase activity; transition metal ion binding; ion binding; catalytic activity; binding; metal ion binding; cation binding
Process: leukotriene metabolic process; icosanoid metabolic process; unsaturated fatty acid metabolic process; oxidation reduction; fatty acid metabolic process; monocarboxylic acid metabolic process; carboxylic acid metabolic process; oxoacid metabolic process; organic acid metabolic process; cellular metabolic process; metabolic process

## References
PMID 14702039, PMID 15489334, PMID 11350124, PMID 11773004